EC 3.2.1.103: keratan-sulfate endo-1,4-beta-galactosidase

Reaction catalysed:
- Endohydrolysis of (1->4)-beta-D-galactosidic linkages in keratan sulfate
Other names: endo-beta-galactosidase
Comments:
- Hydrolyzes the 1,4-beta-D-galactosyl linkages adjacent to 1,3-N-acetyl-alpha-D-glucosaminyl residues.
- Also acts on some non-sulfated oligosaccharides, but only acts on blood group substances when the 1,2-linked fucosyl residues have been removed (cf. EC 3.2.1.102).
Class: Hydrolases (EC 3.-.-.-) > Glycosylases (EC 3.2.-.-) > Glycosidases, i.e. enzymes hydrolyzing O- and S-glycosyl compounds (EC 3.2.1.-)

Swiss-Prot proteins (1 in 1 organisms):
- Sphingobacterium multivorum: Q9ZG90
